Snord3a (MGI:MGI:97977)
GO-CAM causal activity model. Organism: Mus musculus.

Annotated activities:
- Snord3a acts causally upstream of or within response to bacterium [expression pattern: PMID 23012479]